Cytochrome b561 domain-containing protein 1 (gene CYB561D1, UniProt Q8N8Q1, HMDBP08630, locus 1p13.3)

Organism: Homo sapiens
EC: 7.2.1.3
Location: Membrane; Multi-pass membrane protein (Probable)
General function: Involved in metal ion binding
Domains: Cytochrom_B561 (PF03188)

Associated metabolites:
Heme

Gene Ontology:
Component: cell part; membrane part; intrinsic to membrane; integral to membrane

References:
PMID 14702039, PMID 15489334, PMID 16710414, PMID 16344560